# HTH-type transcriptional regulator / antitoxin HipB
KEGG ortholog K15773
Symbol: hipB

[Genes in model organisms]
- Escherichia coli K-12 MG1655: hipB
